Spef1 (MGI:MGI:3513546)
GO-CAM causal activity model. Organism: Mus musculus.

Other statements:
- Spef1 (located in cytoplasm) [direct assay: PMID 15979255]
- Spef1 (located in motile cilium) [direct assay: PMID 15979255]